Automatic matches of the figure's words to Homo sapiens gene names (unchecked): MICE, EGFR, BAX

Caption: Quercetin attenuates podocyte apoptosis of diabetic nephropathy through targeting EGFR signaling. EGFR was screened from quercetin targets and diabetic nephropathy targets by network pharmacology analysis. In diabetic nephropathy, the phosphorylation rate of EGFR and ERK were raised, leading to increased podocyte apoptosis, finally resulting in podocyte injury and proteinuria formation. By restraining the activation of EGFR signaling pathway, quercetin can relieve podocyte apoptosis and ameliorate podocyte injury, thus delaying the formation of proteinuria and the progression of diabetic nephropathy.
Paper: Quercetin Attenuates Podocyte Apoptosis of Diabetic Nephropathy Through Targeting EGFR Signaling. Yiqi Liu, et al. Front Pharmacol. 2021;12:792777. PMC8766833, F9
Pathway figure: Quercetin Attenuates Podocyte Apoptosis of Diabetic Nephropathy Through Targeting EGFR Signaling
